Target family: GPR42, GPR84
Class: G protein-coupled receptor

Members:
1. GPR42: GPR42 (G protein-coupled receptor 42)
2. GPR84: GPR84 (G protein-coupled receptor 84)